EC 2.3.1.B26: glycosyl-4,4'-diaponeurosporenoate acyltransferase (BRENDA)
Reaction: beta-D-glucosyl 4,4'-diaponeurosporenoate + 12-methyltetradecanoate = staphyloxanthin
Class: Transferases > Acyltransferases > Transferring groups other than aminoacyl groups
Synonyms: CrtO, NWMN_2465

Protein in Staphylococcus aureus: crtO (Q53588) [Pelz 2005]; studied in [Marshall 1981]
Substrates and products in Staphylococcus aureus: beta-D-glucosyl 4,4'-diaponeurosporenoate + palmitate -> [(6-O-palmitoyl)-beta-D-glucosyl] 4,4'-diaponeurosporenoate + H2O [Pelz 2005]; beta-D-glucosyl 4,4'-diaponeurosporenoic acid + 12-methyltetradecanoic acid -> staphyloxanthin + H2O (enzyme esterifies glucose at the C6'' position with the carboxyl group of 12-methyltetradecanoic acid to yield staphyloxanthin; product: i.e. beta-D-glucopyranosyl 1-O-(4,4'-diaponeurosporen-4-oate)-6-O-(12-methyltetradecanoate)) [Pelz 2005]; beta-D-glucosyl 4,4'-diaponeurosporenoic acid + myristate -> [(6-O-myristoyl)-beta-D-glucosyl] 4,4'-diaponeurosporenoate + H2O [Pelz 2005]
Function in Staphylococcus aureus: physiological function (expression of staphyloxanthin pathway genes crtO, crtP, crtQ, crtM and crtN in Staphylococcus carnosus results in synthesis staphyloxanthin. All five genes are necessary for staphyloxanthin biosynthesis) [Pelz 2005]; physiological function (biosynthesis of triterpenoid carotenoids. The first C30 intermediate, 4,4'-diapophytoene, is converted via 4,4'-diapophytofluene, 4,4'-diapo-zeta-carotene, 4,4'-diaponeurosporene, 4,4'-diaponeurosporenal, 4,4'-diaponeurosporenoate, and glucosyl-diaponeurosporenoate to the major pigment staphyloxanthin) [Marshall 1981]
Subunits in Staphylococcus aureus: x * 20300, calculated [Pelz 2005]
Molecular weight in Staphylococcus aureus: 20300 Da (x * 20300, calculated) [Pelz 2005]
Names used in Staphylococcus aureus: CrtO [Pelz 2005]; NWMN_2465 (locus name) [Pelz 2005]

Protein in Staphylococcus aureus ATCC 25904: crtO (Q53588) [Pelz 2005]
Substrates and products in Staphylococcus aureus ATCC 25904: beta-D-glucosyl 4,4'-diaponeurosporenoate + palmitate -> [(6-O-palmitoyl)-beta-D-glucosyl] 4,4'-diaponeurosporenoate + H2O [Pelz 2005]; beta-D-glucosyl 4,4'-diaponeurosporenoic acid + 12-methyltetradecanoic acid -> staphyloxanthin + H2O (enzyme esterifies glucose at the C6'' position with the carboxyl group of 12-methyltetradecanoic acid to yield staphyloxanthin; product: i.e. beta-D-glucopyranosyl 1-O-(4,4'-diaponeurosporen-4-oate)-6-O-(12-methyltetradecanoate)) [Pelz 2005]; beta-D-glucosyl 4,4'-diaponeurosporenoic acid + myristate -> [(6-O-myristoyl)-beta-D-glucosyl] 4,4'-diaponeurosporenoate + H2O [Pelz 2005]

References:
[Pelz 2005] Pelz, A.; Wieland, K.P.; Putzbach, K.; Hentschel, P.; Albert, K.; Götz, F. Structure and biosynthesis of staphyloxanthin from Staphylococcus aureus (2005), J. Biol. Chem., 280, 32493-32498.
[Marshall 1981] Marshall, J.H.; Wilmoth, G.J. Proposed pathway of triterpenoid carotenoid biosynthesis in Staphylococcus aureus: evidence from a study of mutants (1981), J. Bacteriol., 147, 914-919.